Reaction: C8-beta-glucuronosyl-bilirubin-IX alpha + UDP = UDP-alpha-D-glucuronate + (4Z,15Z)-bilirubin IXalpha
Mass and charge balanced.
Compounds:
- C8-beta-glucuronosyl-bilirubin-IX alpha (MNXM1100731; metacycM:CPD-20932), C39H42N4O12, charge -2, SMILES C=CC1=C(C)/C(=C/C2=C(C)C(CCC(=O)[O-])=C(CC3=C(CCC(=O)O[C@@H]4[C@@H](O)[C@H](O)O[C@H](C(=O)[O-])[C@H]4O)C(C)=C(/C=C4\NC(=O)C(C)=C4C=C)N3)N2)NC1=O
- UDP (MNXM1102128; chebi:58223), C9H11N2O12P2, charge -3, SMILES O=C1C=CN([C@@H]2O[C@H](COP(=O)([O-])OP(=O)([O-])[O-])[C@@H](O)[C@H]2O)C(=O)N1
- UDP-alpha-D-glucuronate (MNXM1104890; chebi:58052), C15H19N2O18P2, charge -3, SMILES O=C1C=CN([C@@H]2O[C@H](COP(=O)([O-])OP(=O)([O-])O[C@H]3O[C@H](C(=O)[O-])[C@@H](O)[C@H](O)[C@H]3O)[C@@H](O)[C@H]2O)C(=O)N1
- (4Z,15Z)-bilirubin IXalpha (MNXM1371811; chebi:57977), C33H34N4O6, charge -2, SMILES C=CC1=C(C)/C(=C/C2=C(C)C(CCC(=O)[O-])=C(CC3=C(CCC(=O)[O-])C(C)=C(/C=C4\NC(=O)C(C)=C4C=C)N3)N2)NC1=O

The same reaction in each source database:
- MetaCyc: UDP-alpha-D-glucuronate + (Z,Z)-bilirubin-IX alpha => C8-beta-glucuronosyl-bilirubin-IX alpha + UDP
- ModelSEED: H+ + UDPglucuronate + Bilirubin = UDP + C8-beta-glucuronosyl-bilirubin-IX alpha

Names: glucuronosyltransferase
EC numbers: 2.4.1.17 (glucuronosyltransferase)
Source identifiers: MetaCyc RXN-19358, ModelSEED rxn40696
MetaNetX MNXR164288
